Organism: Babesia bovis T2Bo
Source: Library of Apicomplexan Metabolic Pathways (LAMP)

Enzymes:
- Glutamate dehydrogenase (NAD-specific); EC Number: 1.4.1.2; Gene id: BBOV_III009680
- Glutamate dehydrogenase (NADP-specific); EC Number: 1.4.1.4; Gene id: BBOV_IV010390
- Glutaminyl-peptide cyclotransferase; EC Number: 2.3.2.5; Gene id: BBOV_IV003560
- Aspartate transaminase; EC Number: 2.6.1.1; Gene id: BBOV_III010960
- Hexosephosphate aminotransferase; EC Number: 2.6.1.16; Gene id: BBOV_IV000250
- Glutamyl-tRNA synthetase; EC Number: 6.1.1.17; Gene id: BBOV_III011840
- Glutamyl-tRNA synthetase; EC Number: 6.1.1.17; Gene id: BBOV_IV010640
- Glutaminyl-tRNA synthetase; EC Number: 6.1.1.18; Gene id: BBOV_III006400
- gamma-Glutamylcysteine synthetase; EC Number: 6.3.2.2; Gene id: BBOV_I002580
- Carbamoyl-phosphate synthase Glu synthesizing; EC Number: 6.3.5.5; Gene id: BBOV_III003590
- Glutamyl-tRNA(Gln) amidotransferase; EC Number: 6.3.5.7; Gene id: BBOV_I001000
- other listed genes: BBOV_III010330, BBOV_III010370, BBOV_V000480
- other listed genes: BBOV_I002020, BBOV_II004910, BBOV_V000240

Pathway name: Glutamate metabolism

Glutamate and glutamine are non-essential amino acids in both Toxoplasma gondii and Plasmodium falciparum as in humans, whereas glutamine is an essential amino acid utilised from host in Piroplasma species. This is because glutamine synthetase ezyme which catalyses glutamate to glutamine conversion is absent in these Piroplasma species. The favourable ecological niches of these parasites within hosts and the absence of parasitophorous vacuoles provide these parasites with the advantage of their ability to fulfil several amino acid requirements including asparagine, glutamine and proline from the host. The activity of aspartate transaminase enzyme of this pathway was assayed by Kiama et al in Theileria parva schizont and transamination of oxaloacetate with glutamate plays an important role in the carbon metabolism of this parasite [1].
List of genes annotated as tRNA-Glu in B. bovis genome
List of genes annotated as tRNA-Gln in B. bovis genome

Sources and fates of metabolites:
- substrate D-Fructose-6P, from Glycolysis
- product Oxaloacetate, used in Pyruvate metabolism, Tricarboxylic acid (TCA) cycle
- substrate Glutamine, from Host
- product 2-oxoglutarate, used in Tricarboxylic acid (TCA) cycle
- substrate gamma-glutamylcysteine, from Redox metabolism
- substrate Glucosamine-6P, from Aminosugars metabolism
- substrate Carbamoyl-P, from Pyrimidine metabolism
